# Joubert syndrome and related disorders
KEGG disease H00530
Category: Congenital malformation

Joubert syndrome (JBTS) and related disorders are a group of multiple congenital anomaly syndromes characterized by 'molar tooth sign', a specific midbrain-hindbrain malformation seen in brain images. JBTS is associated with retinal dystrophy, nephronophthisis, liver fibrosis and polydactyly. Most of the causative genes encode cilium-related proteins.

Genes:
  (JBTS1) INPP5E (inositol polyphosphate-5-phosphatase E)
  (JBTS2) TMEM216 (transmembrane protein 216)
  (JBTS3) AHI1 (Abelson helper integration site 1)
  (JBTS4) NPHP1 (nephrocystin 1)
  (JBTS5) CEP290 (centrosomal protein 290)
  (JBTS6) TMEM67 (transmembrane protein 67)
  (JBTS7) RPGRIP1L (RPGRIP1 like)
  (JBTS8) ARL13B (ARF like GTPase 13B)
  (JBTS9) CC2D2A (coiled-coil and C2 domain containing 2A)
  (JBTS10) OFD1 (OFD1 centriole and centriolar satellite protein)
  (JBTS11) TTC21B (tetratricopeptide repeat domain 21B)
  (JBTS12) KIF7 (kinesin family member 7)
  (JBTS13) TCTN1 (tectonic family member 1)
  (JBTS14) TMEM237 (transmembrane protein 237)
  (JBTS15) CEP41 (centrosomal protein 41)
  (JBTS16) TMEM138 (transmembrane protein 138)
  (JBTS17) CPLANE1 (ciliogenesis and planar polarity effector complex subunit 1)
  (JBTS18) TCTN3 (tectonic family member 3)
  (JBTS19) ZNF423 (zinc finger protein 423)
  (JBTS20) TMEM231 (transmembrane protein 231)
  (JBTS21) CSPP1 (centrosome and spindle pole associated protein 1)
  (JBTS22) PDE6D (phosphodiesterase 6D)
  (JBTS23) JBTS23 (KIAA0586)
  (JBTS24) TCTN2 (tectonic family member 2)
  (JBTS25) CEP104 (centrosomal protein 104)
  (JBTS26) KATNIP (katanin interacting protein)
  (JBTS27) B9D1 (B9 domain containing 1)
  (JBTS28) MKS1 (MKS transition zone complex subunit 1)
  (JBTS29) TMEM107 (transmembrane protein 107)
  (JBTS30) ARMC9 (armadillo repeat containing 9)
  (JBTS31) CEP120 (centrosomal protein 120)
  (JBTS32) SUFU (SUFU negative regulator of hedgehog signaling)
  (JBTS33) PIBF1 (progesterone immunomodulatory binding factor 1)
  (JBTS34) B9D2 (B9 domain containing 2)
  (JBTS35) ARL3 (ARF like GTPase 3)
  (JBTS36) FAM149B1 (family with sequence similarity 149 member B1)
  (JBTS37) TOGARAM1 (TOG array regulator of axonemal microtubules 1)
  (JBTS38) JBTS38 (KIAA0753)
  (JBTS39) TMEM218 (transmembrane protein 218)
  (JBTS40) IFT74 (intraflagellar transport 74)

Pathways:
  Hedgehog signaling pathway (hsa04340)

Networks:
  HH signaling (nt06501)

Subgroups:
  Arima syndrome
  Senior-Loken syndrome
  COACH syndrome
  Acrocallosal syndrome (JBTS12)

Classification:
  Human diseases in ICD-11 classification > 20 Developmental anomalies > Multiple developmental anomalies or syndromes > LD20  Syndromes with central nervous system anomalies as a major feature
  Pathway-based classification of diseases > Signal transduction > nt06501  HH signaling

Cross-references:
  ICD-11: LD20.00
  MeSH: C536293 C536294 C536295 C536296 C537688 C537689 C566916 C567358 C567364 C567582
  OMIM: 213300 608091 608629 609583 610188 610688 611560 612291 612285 300804 613820 614173 614424 614464 614465 614615 614815 614844 614970 615636 615665 616490 616654 616781 616784 617120 617121 617562 617622 617761 617757 617767 614175 618161 618763 619185 619476 619562 619582

References:
  Brugmann SA et al. Craniofacial ciliopathies: A new classification for craniofacial disorders. Am J Med Genet A 152A:2995-3006 (2010) doi:10.1002/ajmg.a.33727
  Brancati F et al. Joubert Syndrome and related disorders. Orphanet J Rare Dis 5:20 (2010) doi:10.1186/1750-1172-5-20
  Bielas SL et al. Mutations in INPP5E, encoding inositol polyphosphate-5-phosphatase E, link phosphatidyl inositol signaling to the ciliopathies. Nat Genet 41:1032-6 (2009) PMID:19668216 [INPP5E]
  Edvardson S et al. Joubert syndrome 2 (JBTS2) in Ashkenazi Jews is associated with a TMEM216 mutation. Am J Hum Genet 86:93-7 (2010) PMID:20036350 [TMEM216]
  Ferland RJ et al. Abnormal cerebellar development and axonal decussation due to mutations in AHI1 in Joubert syndrome. Nat Genet 36:1008-13 (2004) PMID:15322546 [AHI1]
  Parisi MA et al. The NPHP1 gene deletion associated with juvenile nephronophthisis is present in a subset of individuals with Joubert syndrome. Am J Hum Genet 75:82-91 (2004) PMID:15138899 [NPHP1]
  Sayer JA et al. The centrosomal protein nephrocystin-6 is mutated in Joubert syndrome and activates transcription factor ATF4. Nat Genet 38:674-81 (2006) PMID:16682973 [CEP290]
  Baala L et al. The Meckel-Gruber syndrome gene, MKS3, is mutated in Joubert syndrome. Am J Hum Genet 80:186-94 (2007) PMID:17160906 [TMEM67]
  Delous M et al. The ciliary gene RPGRIP1L is mutated in cerebello-oculo-renal syndrome (Joubert syndrome type B) and Meckel syndrome. Nat Genet 39:875-81 (2007) PMID:17558409 [RPGRIP1L]
  Cantagrel V et al. Mutations in the cilia gene ARL13B lead to the classical form of Joubert syndrome. Am J Hum Genet 83:170-9 (2008) PMID:18674751 [ARL13B]
  Noor A et al. CC2D2A, encoding a coiled-coil and C2 domain protein, causes autosomal-recessive mental retardation with retinitis pigmentosa. Am J Hum Genet 82:1011-8 (2008) PMID:18387594 [CC2D2A]
  Coene KL et al. OFD1 is mutated in X-linked Joubert syndrome and interacts with LCA5-encoded lebercilin. Am J Hum Genet 85:465-81 (2009) PMID:19800048 [OFD1]
  Davis EE et al. TTC21B contributes both causal and modifying alleles across the ciliopathy spectrum. Nat Genet 43:189-96 (2011) PMID:21258341 [TTC21B]
  Dafinger C et al. Mutations in KIF7 link Joubert syndrome with Sonic Hedgehog signaling and microtubule dynamics. J Clin Invest 121:2662-7 (2011) PMID:21633164 [KIF7]
  Garcia-Gonzalo FR et al. A transition zone complex regulates mammalian ciliogenesis and ciliary membrane composition. Nat Genet 43:776-84 (2011) PMID:21725307 [TCTN1]
  Huang L et al. TMEM237 is mutated in individuals with a Joubert syndrome related disorder and expands the role of the TMEM family at the ciliary transition zone. Am J Hum Genet 89:713-30 (2011) PMID:22152675 [TMEM237]
  Lee JE et al. CEP41 is mutated in Joubert syndrome and is required for tubulin glutamylation at the cilium. Nat Genet 44:193-9 (2012) PMID:22246503 [CEP41]
  Lee JH et al. Evolutionarily assembled cis-regulatory module at a human ciliopathy locus. Science 335:966-9 (2012) PMID:22282472 [TMEM138]
  Srour M et al. Mutations in C5ORF42 cause Joubert syndrome in the French Canadian population. Am J Hum Genet 90:693-700 (2012) PMID:22425360 [CPLANE1]
  Thomas S et al. TCTN3 mutations cause Mohr-Majewski syndrome. Am J Hum Genet 91:372-8 (2012) PMID:22883145 [TCTN3]
  Chaki M et al. Exome capture reveals ZNF423 and CEP164 mutations, linking renal ciliopathies to DNA damage response signaling. Cell 150:533-48 (2012) PMID:22863007 [ZNF423]
  Srour M et al. Mutations in TMEM231 cause Joubert syndrome in French Canadians. J Med Genet 49:636-41 (2012) PMID:23012439 [TMEM231]
  Akizu N et al. Mutations in CSPP1 lead to classical Joubert syndrome. Am J Hum Genet 94:80-6 (2014) PMID:24360807 [CSPP1]
  Thomas S et al. A homozygous PDE6D mutation in Joubert syndrome impairs targeting of farnesylated INPP5E protein to the primary cilium. Hum Mutat 35:137-46 (2014) PMID:24166846 [PDE6D]
  Bachmann-Gagescu R et al. KIAA0586 is Mutated in Joubert Syndrome. Hum Mutat 36:831-5 (2015) PMID:26096313 [JBTS23]
  Sang L et al. Mapping the NPHP-JBTS-MKS protein network reveals ciliopathy disease genes and pathways. Cell 145:513-28 (2011) PMID:21565611 [TCTN2]
  Srour M et al. Joubert Syndrome in French Canadians and Identification of Mutations in CEP104. Am J Hum Genet 97:744-53 (2015) PMID:26477546 [CEP104]
  Sanders AA et al. KIAA0556 is a novel ciliary basal body component mutated in Joubert syndrome. Genome Biol 16:293 (2015) PMID:26714646 [KATNIP]
  Romani M et al. Mutations in B9D1 and MKS1 cause mild Joubert syndrome: expanding the genetic overlap with the lethal ciliopathy Meckel syndrome. Orphanet J Rare Dis 9:72 (2014) PMID:24886560 [B9D1 MKS1]
  Lambacher NJ et al. TMEM107 recruits ciliopathy proteins to subdomains of the ciliary transition zone and causes Joubert syndrome. Nat Cell Biol 18:122-31 (2016) PMID:26595381 [TMEM107]
  Van De Weghe JC et al. Mutations in ARMC9, which Encodes a Basal Body Protein, Cause Joubert Syndrome in Humans and Ciliopathy Phenotypes in Zebrafish. Am J Hum Genet 101:23-36 (2017) PMID:28625504 [ARMC9]
  Roosing S et al. Mutations in CEP120 cause Joubert syndrome as well as complex ciliopathy phenotypes. J Med Genet 53:608-15 (2016) PMID:27208211 [CEP120]
  De Mori R et al. Hypomorphic Recessive Variants in SUFU Impair the Sonic Hedgehog Pathway and Cause Joubert Syndrome with Cranio-facial and Skeletal Defects. Am J Hum Genet 101:552-563 (2017) PMID:28965847 [SUFU]
  Wheway G et al. An siRNA-based functional genomics screen for the identification of regulators of ciliogenesis and ciliopathy genes. Nat Cell Biol 17:1074-1087 (2015) PMID:26167768 [PIBF1]
  Bachmann-Gagescu R et al. Joubert syndrome: a model for untangling recessive disorders with extreme genetic heterogeneity. J Med Genet 52:514-22 (2015) PMID:26092869 [B9D2]
  Alkanderi S et al. ARL3 Mutations Cause Joubert Syndrome by Disrupting Ciliary Protein Composition. Am J Hum Genet 103:612-620 (2018) PMID:30269812 [ARL3]
  Shaheen R et al. Bi-allelic Mutations in FAM149B1 Cause Abnormal Primary Cilium and a Range of Ciliopathy Phenotypes in Humans. Am J Hum Genet 104:731-737 (2019) PMID:30905400 [FAM149B1]
  Latour BL et al. Dysfunction of the ciliary ARMC9/TOGARAM1 protein module causes Joubert syndrome. J Clin Invest 130:4423-4439 (2020) PMID:32453716 [TOGARAM1 ARMC9]
  Stephen J et al. Mutations in KIAA0753 cause Joubert syndrome associated with growth hormone deficiency. Hum Genet 136:399-408 (2017) PMID:28220259 [JBTS38]
  Van De Weghe JC et al. TMEM218 dysfunction causes ciliopathies, including Joubert and Meckel syndromes. HGG Adv 2:100016 (2021) PMID:33791682 [TMEM218]
  Luo M et al. Disrupted intraflagellar transport due to IFT74 variants causes Joubert syndrome. Genet Med 23:1041-1049 (2021) PMID:33531668 [IFT74]
